Compound: Megestrol acetate
KEGG compound C08151

[Properties]
* Formula: C24H32O4
* Exact mass: 384.2301
* Mol weight: 384.51

[Classification]
* Lipids > ST  Sterol lipids > ST02 Steroids > ST0203 C21 steroids (gluco/mineralocorticoids, progestogins) and derivatives

[Comment]
* Same as: D00952

[Cross-references]
* CAS: 595-33-5
* PubChem: 10351
* ChEBI: 6723
* LIPIDMAPS: LMST02030118
* J-GLOBAL: J6.777F
